GPCRs, class C metabotropic glutamate, pheromone
Organism: Rattus norvegicus. WikiPathways WP42.
This pathway was inferred from Homo sapiens pathway WP501(r21732)] with a 93% conversion rate.
Classified as: G protein mediated signaling pathway


Also drawn, without a connecting line: Metabotropic glutamate (Grm6, Grm8, Grm1, Grm4, Grm2, Grm5, Grm7, GRM3); Metabotropic glutamate, other (Casr); GABA-B (Gabbr2, Gabbr1); Orphan GPRC5 (Gprc5b, Gprc5a, Gprc5d, Gprc5c)

Gene products (15): Gabbr2, Grm6, Grm8, Gprc5b, Gabbr1, Gprc5a, Grm1, Grm4, Grm2, Gprc5d, Gprc5c, Grm5, Grm7, Casr, Grm3

References:
- Karchin R et al. (2002) Classifying G-protein coupled receptors with support vector machines Bioinformatics. PMID 11836223
- Horn F et al. (1998) GPCRDB: an information system for G protein-coupled receptors Nucleic Acids Research. PMID 9399852